Curated chemical-gene interactions, Comparative Toxicogenomics Database
Organism: Rattus norvegicus

Effects on cell and tissue processes:
- the compound results in decreased P-type calcium transporter activity, in Leukocytes, Membranes (PMID 9826030)

Compound: miltefosine (MeSH C039128)
